Tetrachlorodibenzodioxin (part 33 of 41)
Mus musculus, Comparative Toxicogenomics Database, MeSH D013749

- [Tetrachlorodibenzodioxin co-treated with Ethinyl Estradiol] results in increased expression of POLE3 mRNA (PMID 17942748)
- [Tetrachlorodibenzodioxin co-treated with Ethinyl Estradiol] results in increased expression of POLE4 mRNA (PMID 17942748)
- [TIPARP gene mutant form results in increased susceptibility to Tetrachlorodibenzodioxin] which results in decreased expression of POLE4 mRNA (PMID 25975270)
- [Tetrachlorodibenzodioxin co-treated with Ethinyl Estradiol] results in increased expression of POLG2 mRNA (PMID 17942748)
- [Tetrachlorodibenzodioxin co-treated with Ethinyl Estradiol] results in increased expression of POLL mRNA (PMID 17942748)
- [TIPARP gene mutant form results in increased susceptibility to Tetrachlorodibenzodioxin] which results in decreased expression of POLM mRNA (PMID 25975270)
- [Tetrachlorodibenzodioxin co-treated with Ethinyl Estradiol] results in increased expression of POLR1A mRNA (PMID 17942748)
- [Tetrachlorodibenzodioxin co-treated with Ethinyl Estradiol] results in increased expression of POLR1C mRNA (PMID 17942748)
- [Tetrachlorodibenzodioxin co-treated with Ethinyl Estradiol] results in increased expression of POLR1D mRNA (PMID 17942748)
- [TIPARP gene mutant form results in increased susceptibility to Tetrachlorodibenzodioxin] which results in decreased expression of POLR1E mRNA (PMID 25975270)
- [Tetrachlorodibenzodioxin co-treated with Ethinyl Estradiol] results in increased expression of POLR1F mRNA (PMID 17942748)
- [Tetrachlorodibenzodioxin co-treated with Ethinyl Estradiol] results in increased expression of POLR1H mRNA (PMID 17942748)
- [TIPARP gene mutant form results in increased susceptibility to Tetrachlorodibenzodioxin] which results in decreased expression of POLR1H mRNA (PMID 25975270)
- [Tetrachlorodibenzodioxin co-treated with Ethinyl Estradiol] results in increased expression of POLR2B mRNA (PMID 17942748)
- [Tetrachlorodibenzodioxin co-treated with Ethinyl Estradiol] results in increased expression of POLR2C mRNA (PMID 17942748)
- [Tetrachlorodibenzodioxin co-treated with Ethinyl Estradiol] results in increased expression of POLR2D mRNA (PMID 17942748)
- [Tetrachlorodibenzodioxin co-treated with Ethinyl Estradiol] results in increased expression of POLR2E mRNA (PMID 17942748)
- [Tetrachlorodibenzodioxin co-treated with Ethinyl Estradiol] results in increased expression of POLR2G mRNA (PMID 17942748)
- [Tetrachlorodibenzodioxin co-treated with Ethinyl Estradiol] results in increased expression of POLR2J mRNA (PMID 17942748)
- [Tetrachlorodibenzodioxin co-treated with Ethinyl Estradiol] results in increased expression of POLR2K mRNA (PMID 17942748)
- [Tetrachlorodibenzodioxin co-treated with Ethinyl Estradiol] results in increased expression of POLR3F mRNA (PMID 17942748)
- [Tetrachlorodibenzodioxin co-treated with Ethinyl Estradiol] results in increased expression of POLR3K mRNA (PMID 17942748)
- [Tetrachlorodibenzodioxin co-treated with Ethinyl Estradiol] results in increased expression of POLRMT mRNA (PMID 17942748)
- [Tetrachlorodibenzodioxin co-treated with Ethinyl Estradiol] results in increased expression of POMC mRNA (PMID 17942748)
- [TIPARP gene mutant form results in increased susceptibility to Tetrachlorodibenzodioxin] which results in decreased expression of POMGNT1 mRNA (PMID 25975270)
- [Tetrachlorodibenzodioxin co-treated with Ethinyl Estradiol] results in increased expression of POMT1 mRNA (PMID 17942748)
- [Tetrachlorodibenzodioxin co-treated with Ethinyl Estradiol] results in increased expression of PON1 mRNA (PMID 17942748)
- [Tetrachlorodibenzodioxin co-treated with Ethinyl Estradiol] results in increased expression of POP1 mRNA (PMID 17942748)
- [Tetrachlorodibenzodioxin co-treated with Ethinyl Estradiol] results in increased expression of POP4 mRNA (PMID 17942748)
- [Tetrachlorodibenzodioxin co-treated with Ethinyl Estradiol] results in increased expression of POP5 mRNA (PMID 17942748)
- [Tetrachlorodibenzodioxin co-treated with Ethinyl Estradiol] results in increased expression of POP7 mRNA (PMID 17942748)
- [Tetrachlorodibenzodioxin co-treated with 2,4,5,2',4',5'-hexachlorobiphenyl co-treated with Diethylhexyl Phthalate co-treated with bisphenol A] results in increased expression of POR mRNA (PMID 28433925)
- [Tetrachlorodibenzodioxin co-treated with Ethinyl Estradiol] results in increased expression of POR mRNA (PMID 17942748)
- [Tetrachlorodibenzodioxin co-treated with Ethinyl Estradiol] results in increased expression of PPAN mRNA (PMID 17942748)
- [bisphenol A co-treated with Tetrachlorodibenzodioxin co-treated with 2,4,5,2',4',5'-hexachlorobiphenyl co-treated with Diethylhexyl Phthalate] affects the reaction [[Dietary Fats co-treated with Sucrose] affects the expression of PPARA mRNA] (PMID 25909471)
- Dietary Fats inhibits the reaction [Tetrachlorodibenzodioxin results in decreased expression of PPARA mRNA] (PMID 27713108)
- [Tetrachlorodibenzodioxin co-treated with bisphenol A co-treated with 2,4,5,2',4',5'-hexachlorobiphenyl co-treated with Diethylhexyl Phthalate co-treated with Dietary Fats] results in increased expression of PPARA mRNA (PMID 23756648)
- [Tetrachlorodibenzodioxin co-treated with Ethinyl Estradiol] results in increased expression of PPARA mRNA (PMID 17942748)
- Tetrachlorodibenzodioxin inhibits the reaction [Dietary Fats results in increased expression of PPARA mRNA] (PMID 27713108)
- [TIPARP gene mutant form results in increased susceptibility to Tetrachlorodibenzodioxin] which results in increased expression of PPARD mRNA (PMID 25975270)
- 2-(2-amino-3-methoxyphenyl)-4H-1-benzopyran-4-one inhibits the reaction [Tetrachlorodibenzodioxin results in decreased expression of PPARG protein] (PMID 12758056, 15050417)
- 3'-methoxy-4'-nitroflavone inhibits the reaction [Tetrachlorodibenzodioxin results in decreased expression of PPARG protein] (PMID 15050417)
- Arachidonic Acid promotes the reaction [Tetrachlorodibenzodioxin results in decreased expression of PPARG mRNA] (PMID 19063610)
- arachidonyltrifluoromethane inhibits the reaction [Tetrachlorodibenzodioxin results in decreased expression of PPARG mRNA] (PMID 19063610)
- [bisphenol A co-treated with Diethylhexyl Phthalate co-treated with Tetrachlorodibenzodioxin co-treated with 2,4,5,2',4',5'-hexachlorobiphenyl] promotes the reaction [[Dietary Sucrose co-treated with Dietary Fats] results in decreased expression of PPARG mRNA] (PMID 30722647)
- Dietary Fats promotes the reaction [Tetrachlorodibenzodioxin results in increased expression of PPARG mRNA] (PMID 27713108)
- orientin inhibits the reaction [Tetrachlorodibenzodioxin results in decreased expression of PPARG protein] (PMID 32044341)
- SRC protein promotes the reaction [Tetrachlorodibenzodioxin inhibits the reaction [[Ascorbic Acid co-treated with beta-glycerophosphoric acid] results in increased expression of PPARG mRNA]] (PMID 14505802)
- Tetrachlorodibenzodioxin inhibits the reaction [[Ascorbic Acid co-treated with beta-glycerophosphoric acid] results in increased expression of PPARG mRNA] (PMID 14505802)
- Tetrachlorodibenzodioxin inhibits the reaction [[Dexamethasone co-treated with 1-Methyl-3-isobutylxanthine] results in increased expression of PPARG protein] (PMID 16971554)
- Tetrachlorodibenzodioxin promotes the reaction [Dietary Fats results in increased expression of PPARG mRNA] (PMID 27713108)
- U 0126 inhibits the reaction [Tetrachlorodibenzodioxin results in decreased expression of PPARG protein] (PMID 12758056)
- orientin inhibits the reaction [Tetrachlorodibenzodioxin results in decreased expression of PPARGC1A protein] (PMID 32044341)
- [Tetrachlorodibenzodioxin co-treated with 2,4,5,2',4',5'-hexachlorobiphenyl co-treated with Diethylhexyl Phthalate co-treated with bisphenol A] results in increased expression of PPARGC1B mRNA (PMID 28433925)
- [Tetrachlorodibenzodioxin co-treated with Ethinyl Estradiol] results in increased expression of PPAT mRNA (PMID 17942748)
- [TIPARP gene mutant form results in increased susceptibility to Tetrachlorodibenzodioxin] which results in increased expression of PPFIBP2 mRNA (PMID 25975270)
- [Tetrachlorodibenzodioxin co-treated with Ethinyl Estradiol] results in increased expression of PPHLN1 mRNA (PMID 17942748)
- [Tetrachlorodibenzodioxin co-treated with Ethinyl Estradiol] results in increased expression of PPIC mRNA (PMID 17942748)
- [Tetrachlorodibenzodioxin co-treated with Ethinyl Estradiol] results in increased expression of PPIF mRNA (PMID 17942748)
- [Tetrachlorodibenzodioxin co-treated with Ethinyl Estradiol] results in increased expression of PPIH mRNA (PMID 17942748)
- [Tetrachlorodibenzodioxin co-treated with Ethinyl Estradiol] results in increased expression of PPIL2 mRNA (PMID 17942748)
- [TIPARP gene mutant form results in increased susceptibility to Tetrachlorodibenzodioxin] which results in decreased expression of PPIP5K2 mRNA (PMID 25975270)
- [Tetrachlorodibenzodioxin co-treated with Ethinyl Estradiol] results in increased expression of PPM1A mRNA (PMID 17942748)
- [Tetrachlorodibenzodioxin co-treated with Ethinyl Estradiol] results in increased expression of PPM1G mRNA (PMID 17942748)
- [TIPARP gene mutant form results in increased susceptibility to Tetrachlorodibenzodioxin] which results in decreased expression of PPME1 mRNA (PMID 25975270)
- [TIPARP gene mutant form results in increased susceptibility to Tetrachlorodibenzodioxin] which results in increased expression of PPNR mRNA (PMID 25975270)
- [Tetrachlorodibenzodioxin co-treated with Ethinyl Estradiol] results in increased expression of PPOX mRNA (PMID 17942748)
- [Tetrachlorodibenzodioxin co-treated with Ethinyl Estradiol] results in increased expression of PPP1CC mRNA (PMID 17942748)
- [Decitabine co-treated with Tetrachlorodibenzodioxin] results in decreased expression of PPP1R15A mRNA (PMID 15251184)
- [Tetrachlorodibenzodioxin co-treated with Ethinyl Estradiol] results in increased expression of PPP1R15B mRNA (PMID 17942748)
- [Tetrachlorodibenzodioxin co-treated with Ethinyl Estradiol] results in increased expression of PPP1R1A mRNA (PMID 17942748)
- [TIPARP gene mutant form results in increased susceptibility to Tetrachlorodibenzodioxin] which results in increased expression of PPP1R3C mRNA (PMID 25975270)
- TIPARP gene mutant form promotes the reaction [Tetrachlorodibenzodioxin results in decreased expression of PPP1R3G mRNA] (PMID 34129049)
- [Tetrachlorodibenzodioxin co-treated with Ethinyl Estradiol] results in increased expression of PPP1R8 mRNA (PMID 17942748)
- [TIPARP gene mutant form results in increased susceptibility to Tetrachlorodibenzodioxin] which results in increased expression of PPP1R9A mRNA (PMID 25975270)
- [Tetrachlorodibenzodioxin co-treated with Ethinyl Estradiol] results in increased expression of PPP2CA mRNA (PMID 17942748)
- [Tetrachlorodibenzodioxin co-treated with Ethinyl Estradiol] results in increased expression of PPP2R2A mRNA (PMID 17942748)
- [Tetrachlorodibenzodioxin co-treated with Ethinyl Estradiol] results in increased expression of PPP2R2C mRNA (PMID 17942748)
- [TIPARP gene mutant form results in increased susceptibility to Tetrachlorodibenzodioxin] which results in increased expression of PPP2R5A mRNA (PMID 25975270)
- [Tetrachlorodibenzodioxin co-treated with Ethinyl Estradiol] results in increased expression of PPP2R5B mRNA (PMID 17942748)
- [Tetrachlorodibenzodioxin co-treated with Ethinyl Estradiol] results in increased expression of PPP2R5E mRNA (PMID 17942748)
- [Tetrachlorodibenzodioxin co-treated with Ethinyl Estradiol] results in increased expression of PPP3CB mRNA (PMID 17942748)
- [Tetrachlorodibenzodioxin co-treated with Ethinyl Estradiol] results in increased expression of PPP4R1 mRNA (PMID 17942748)
- [Tetrachlorodibenzodioxin co-treated with Ethinyl Estradiol] results in increased expression of PPP5C mRNA (PMID 17942748)
- [Tetrachlorodibenzodioxin co-treated with Ethinyl Estradiol] results in increased expression of PPP6C mRNA (PMID 17942748)
- [Tetrachlorodibenzodioxin co-treated with Ethinyl Estradiol] results in increased expression of PPRC1 mRNA (PMID 17942748)
- [Tetrachlorodibenzodioxin co-treated with Ethinyl Estradiol] results in increased expression of PPY mRNA (PMID 17942748)
- [Tetrachlorodibenzodioxin co-treated with Ethinyl Estradiol] results in increased expression of PQBP1 mRNA (PMID 17942748)
- [Tetrachlorodibenzodioxin co-treated with Ethinyl Estradiol] results in increased expression of PRAP1 mRNA (PMID 17942748)
- Tetrachlorodibenzodioxin inhibits the reaction [Lipopolysaccharides results in increased expression of PRDM1 mRNA] (PMID 19237549, 19675145)
- Tetrachlorodibenzodioxin inhibits the reaction [Lipopolysaccharides results in increased expression of PRDM1 protein] (PMID 19675145, 20348231)
- [Tetrachlorodibenzodioxin co-treated with Ethinyl Estradiol] results in increased expression of PRDX2 mRNA (PMID 17942748)
- [Tetrachlorodibenzodioxin co-treated with Ethinyl Estradiol] results in increased expression of PRDX3 mRNA (PMID 17942748)
- [Tetrachlorodibenzodioxin co-treated with Ethinyl Estradiol] results in increased expression of PRDX4 mRNA (PMID 17942748)
- [Tetrachlorodibenzodioxin co-treated with Ethinyl Estradiol] results in increased expression of PREB mRNA (PMID 17942748)
- [Tetrachlorodibenzodioxin co-treated with Ethinyl Estradiol] results in increased expression of PREP mRNA (PMID 17942748)
- [TIPARP gene mutant form results in increased susceptibility to Tetrachlorodibenzodioxin] which results in increased expression of PREP mRNA (PMID 25975270)
- [Tetrachlorodibenzodioxin co-treated with Ethinyl Estradiol] results in increased expression of PRG2 mRNA (PMID 17942748)
- [Tetrachlorodibenzodioxin co-treated with Ethinyl Estradiol] results in increased expression of PRG3 mRNA (PMID 17942748)
- [Tetrachlorodibenzodioxin co-treated with Ethinyl Estradiol] results in increased expression of PRG4 mRNA (PMID 17942748)
- [Tetrachlorodibenzodioxin affects the methylation of PRICKLE1 intron] which results in increased expression of PRICKLE1 mRNA (PMID 33017471, 33017471)
- [Tetrachlorodibenzodioxin co-treated with Lipopolysaccharides] results in decreased methylation of PRICKLE2 gene (PMID 21212295)
- [Tetrachlorodibenzodioxin co-treated with Lipopolysaccharides] results in increased methylation of PRICKLE2 gene (PMID 21212295)
- [Tetrachlorodibenzodioxin co-treated with Ethinyl Estradiol] results in increased expression of PRICKLE3 mRNA (PMID 17942748)
- [Tetrachlorodibenzodioxin co-treated with Ethinyl Estradiol] results in increased expression of PRIM1 mRNA (PMID 17942748)
- [Tetrachlorodibenzodioxin co-treated with Ethinyl Estradiol] results in decreased expression of PRIM2 mRNA (PMID 17942748)
- Tetrachlorodibenzodioxin results in increased expression of and results in increased phosphorylation of PRKAA1 protein (PMID 36534932)
- [Tetrachlorodibenzodioxin co-treated with Ethinyl Estradiol] results in increased expression of PRKAA2 mRNA (PMID 17942748)
- [Tetrachlorodibenzodioxin co-treated with Ethinyl Estradiol] results in increased expression of PRKAG1 mRNA (PMID 17942748)
- [Tetrachlorodibenzodioxin co-treated with Ethinyl Estradiol] results in increased expression of PRKAR1A mRNA (PMID 17942748)
- [Tetrachlorodibenzodioxin co-treated with Ethinyl Estradiol] results in increased expression of PRKAR1B mRNA (PMID 17942748)
- [Tetrachlorodibenzodioxin co-treated with Decitabine] results in increased expression of PRKCD mRNA (PMID 15251184)
- [Tetrachlorodibenzodioxin co-treated with Ethinyl Estradiol] results in increased expression of PRKCH mRNA (PMID 17942748)
- [TIPARP gene mutant form results in increased susceptibility to Tetrachlorodibenzodioxin] which results in decreased expression of PRKCH mRNA (PMID 25975270)
- [Tetrachlorodibenzodioxin co-treated with Ethinyl Estradiol] results in increased expression of PRKCZ mRNA (PMID 17942748)
- [Tetrachlorodibenzodioxin co-treated with Ethinyl Estradiol] results in increased expression of PRKG2 mRNA (PMID 17942748)
- [Tetrachlorodibenzodioxin co-treated with Ethinyl Estradiol] results in increased expression of PRKRIP1 mRNA (PMID 17942748)
- [Tetrachlorodibenzodioxin co-treated with Ethinyl Estradiol] results in increased expression of PRL mRNA (PMID 17942748)
- [Tetrachlorodibenzodioxin co-treated with Ethinyl Estradiol] results in increased expression of PRL6A1 mRNA (PMID 17942748)
- [Tetrachlorodibenzodioxin co-treated with Ethinyl Estradiol] results in increased expression of PRM3 mRNA (PMID 17942748)
- [Tetrachlorodibenzodioxin co-treated with Ethinyl Estradiol] results in increased expression of PRMT1 mRNA (PMID 17942748)
- [Tetrachlorodibenzodioxin co-treated with Ethinyl Estradiol] results in increased expression of PRNP mRNA (PMID 17942748)
- [Tetrachlorodibenzodioxin affects the methylation of PROS1 intron] which results in decreased expression of PROS1 mRNA (PMID 33017471, 33017471)
- [TIPARP gene mutant form results in increased susceptibility to Tetrachlorodibenzodioxin] which results in decreased expression of PROX1 mRNA (PMID 25975270)
- [Tetrachlorodibenzodioxin co-treated with Ethinyl Estradiol] results in increased expression of PRPF18 mRNA (PMID 17942748)
- [Tetrachlorodibenzodioxin co-treated with Ethinyl Estradiol] results in increased expression of PRPF19 mRNA (PMID 17942748)
- [Tetrachlorodibenzodioxin co-treated with Ethinyl Estradiol] results in increased expression of PRPF3 mRNA (PMID 17942748)
- [TIPARP gene mutant form results in increased susceptibility to Tetrachlorodibenzodioxin] which results in decreased expression of PRPF3 mRNA (PMID 25975270)
- [Tetrachlorodibenzodioxin co-treated with Ethinyl Estradiol] results in increased expression of PRPF31 mRNA (PMID 17942748)
- [Tetrachlorodibenzodioxin co-treated with Ethinyl Estradiol] results in increased expression of PRPF4B mRNA (PMID 17942748)
- [TIPARP gene mutant form results in increased susceptibility to Tetrachlorodibenzodioxin] which results in increased expression of PRPF6 mRNA (PMID 25975270)
- [Tetrachlorodibenzodioxin co-treated with Ethinyl Estradiol] results in increased expression of PRPF8 mRNA (PMID 17942748)
- [Tetrachlorodibenzodioxin co-treated with Ethinyl Estradiol] results in increased expression of PRPSAP1 mRNA (PMID 17942748)
- [Tetrachlorodibenzodioxin co-treated with Ethinyl Estradiol] results in increased expression of PRRG2 mRNA (PMID 17942748)
- [Tetrachlorodibenzodioxin co-treated with Ethinyl Estradiol] results in increased expression of PRSS16 mRNA (PMID 17942748)
- [Tetrachlorodibenzodioxin co-treated with Ethinyl Estradiol] results in increased expression of PSIP1 mRNA (PMID 17942748)
- [Tetrachlorodibenzodioxin co-treated with Ethinyl Estradiol] results in increased expression of PSMA1 mRNA (PMID 17942748)
- [Tetrachlorodibenzodioxin co-treated with Ethinyl Estradiol] results in increased expression of PSMA2 mRNA (PMID 17942748)
- [Tetrachlorodibenzodioxin co-treated with Ethinyl Estradiol] results in increased expression of PSMA4 mRNA (PMID 17942748)
- [Tetrachlorodibenzodioxin co-treated with Ethinyl Estradiol] results in increased expression of PSMA5 mRNA (PMID 17942748)
- [Tetrachlorodibenzodioxin co-treated with Ethinyl Estradiol] results in increased expression of PSMA6 mRNA (PMID 17942748)
- [Tetrachlorodibenzodioxin co-treated with Ethinyl Estradiol] results in increased expression of PSMA7 mRNA (PMID 17942748)
- [Tetrachlorodibenzodioxin co-treated with Ethinyl Estradiol] results in increased expression of PSMB1 mRNA (PMID 17942748)
- [Tetrachlorodibenzodioxin co-treated with Ethinyl Estradiol] results in increased expression of PSMB2 mRNA (PMID 17942748)
- [Tetrachlorodibenzodioxin co-treated with Ethinyl Estradiol] results in increased expression of PSMB3 mRNA (PMID 17942748)
- [Tetrachlorodibenzodioxin co-treated with Ethinyl Estradiol] results in increased expression of PSMB4 mRNA (PMID 17942748)
- [Tetrachlorodibenzodioxin co-treated with Ethinyl Estradiol] results in increased expression of PSMB5 mRNA (PMID 17942748)
- [Tetrachlorodibenzodioxin co-treated with Ethinyl Estradiol] results in increased expression of PSMC2 mRNA (PMID 17942748)
- [Tetrachlorodibenzodioxin co-treated with Ethinyl Estradiol] results in increased expression of PSMC3 mRNA (PMID 17942748)
- [Tetrachlorodibenzodioxin co-treated with Ethinyl Estradiol] results in increased expression of PSMC3IP mRNA (PMID 17942748)
- [Tetrachlorodibenzodioxin co-treated with Ethinyl Estradiol] results in increased expression of PSMC6 mRNA (PMID 17942748)
- [Tetrachlorodibenzodioxin co-treated with Ethinyl Estradiol] results in increased expression of PSMD13 mRNA (PMID 17942748)
- [Tetrachlorodibenzodioxin co-treated with Ethinyl Estradiol] results in increased expression of PSMD14 mRNA (PMID 17942748)
- [Tetrachlorodibenzodioxin co-treated with Ethinyl Estradiol] results in increased expression of PSMD2 mRNA (PMID 17942748)
- [Tetrachlorodibenzodioxin co-treated with Ethinyl Estradiol] results in increased expression of PSMD7 mRNA (PMID 17942748)
- [Tetrachlorodibenzodioxin co-treated with Ethinyl Estradiol] results in increased expression of PSMD8 mRNA (PMID 17942748)
- [Tetrachlorodibenzodioxin co-treated with Ethinyl Estradiol] results in increased expression of PSME3 mRNA (PMID 17942748)
- [Tetrachlorodibenzodioxin co-treated with Ethinyl Estradiol] results in increased expression of PSMF1 mRNA (PMID 17942748)
- [Tetrachlorodibenzodioxin co-treated with Ethinyl Estradiol] results in increased expression of PSMG2 mRNA (PMID 17942748)
- [Tetrachlorodibenzodioxin affects the methylation of PSMG4 intron] which results in decreased expression of PSMG4 mRNA (PMID 33017471, 33017471)
- [Tetrachlorodibenzodioxin co-treated with Ethinyl Estradiol] results in increased expression of PSPC1 mRNA (PMID 17942748)
- [Tetrachlorodibenzodioxin co-treated with Ethinyl Estradiol] results in increased expression of PTBP3 mRNA (PMID 17942748)
- [Tetrachlorodibenzodioxin co-treated with Ethinyl Estradiol] results in decreased expression of PTCH1 mRNA (PMID 17942748)
- [Tetrachlorodibenzodioxin co-treated with Ethinyl Estradiol] results in increased expression of PTDSS1 mRNA (PMID 17942748)
- [Tetrachlorodibenzodioxin co-treated with 2,4,5,2',4',5'-hexachlorobiphenyl co-treated with Diethylhexyl Phthalate co-treated with bisphenol A] results in increased expression of PTEN mRNA (PMID 28433925)
- [Tetrachlorodibenzodioxin co-treated with Ethinyl Estradiol] results in increased expression of PTEN mRNA (PMID 17942748)
- [Tetrachlorodibenzodioxin co-treated with 2,4,5,2',4',5'-hexachlorobiphenyl co-treated with Diethylhexyl Phthalate co-treated with bisphenol A] results in decreased expression of PTGDS mRNA (PMID 28433925)
- [Tetrachlorodibenzodioxin co-treated with Ethinyl Estradiol] results in increased expression of PTGER2 mRNA (PMID 17942748)
- [Tetrachlorodibenzodioxin co-treated with Ethinyl Estradiol] results in increased expression of PTGER4 mRNA (PMID 17942748)
- PTGES protein affects the reaction [Tetrachlorodibenzodioxin results in decreased expression of SLC12A1 mRNA] (PMID 22430074)
- PTGES protein affects the reaction [Tetrachlorodibenzodioxin results in increased abundance of Dinoprostone] (PMID 22430074)
- PTGES protein affects the reaction [Tetrachlorodibenzodioxin results in increased expression of SRC mRNA] (PMID 22430074)
- PTGES protein affects the reaction [Tetrachlorodibenzodioxin results in increased expression of TNF mRNA] (PMID 22430074)
- PTGES protein affects the susceptibility to Tetrachlorodibenzodioxin (PMID 22430074)
- [Tetrachlorodibenzodioxin co-treated with Decitabine] results in increased expression of PTGES mRNA (PMID 15251184)
- [Tetrachlorodibenzodioxin results in increased expression of PTGES mRNA] which results in increased chemical synthesis of Dinoprostone (PMID 22430074)
- [TIPARP gene mutant form results in increased susceptibility to Tetrachlorodibenzodioxin] which results in increased expression of PTGES mRNA (PMID 25975270)
- [Tetrachlorodibenzodioxin co-treated with Ethinyl Estradiol] results in increased expression of PTGR1 mRNA (PMID 17942748)
- [Tetrachlorodibenzodioxin co-treated with Ethinyl Estradiol] results in increased expression of PTGR2 mRNA (PMID 17942748)
- [Tetrachlorodibenzodioxin co-treated with Ethinyl Estradiol] results in increased expression of PTGR3 mRNA (PMID 17942748)
- [Tetrachlorodibenzodioxin co-treated with Ethinyl Estradiol] results in increased expression of PTGS1 mRNA (PMID 17942748)
- 1-(5-Isoquinolinesulfonyl)-2-Methylpiperazine inhibits the reaction [Tetrachlorodibenzodioxin results in increased expression of PTGS2 mRNA] (PMID 19063610)
- 2-(2-amino-3-methoxyphenyl)-4H-1-benzopyran-4-one inhibits the reaction [Tetrachlorodibenzodioxin results in increased expression of PTGS2 mRNA] (PMID 19782052)
- 3'-methoxy-4'-nitroflavone inhibits the reaction [Tetrachlorodibenzodioxin results in increased expression of PTGS2 mRNA] (PMID 19063610, 19782052)
- AG 1879 inhibits the reaction [Tetrachlorodibenzodioxin results in increased expression of PTGS2 mRNA] (PMID 19782052)
- Arachidonic Acid affects the reaction [Tetrachlorodibenzodioxin results in increased expression of PTGS2 mRNA] (PMID 19063610)
- arachidonyltrifluoromethane inhibits the reaction [Tetrachlorodibenzodioxin results in increased activity of PTGS2 protein] (PMID 19063610)
- arachidonyltrifluoromethane inhibits the reaction [Tetrachlorodibenzodioxin results in increased expression of PTGS2 mRNA] (PMID 19063610)
- arachidonyltrifluoromethane promotes the reaction [Nifedipine inhibits the reaction [Tetrachlorodibenzodioxin results in increased expression of PTGS2 mRNA]] (PMID 19063610)
- Calcium deficiency inhibits the reaction [Tetrachlorodibenzodioxin results in increased expression of PTGS2 mRNA] (PMID 19782052)
- Colforsin inhibits the reaction [Tetrachlorodibenzodioxin results in increased expression of PTGS2 mRNA] (PMID 17407152)
- Colforsin promotes the reaction [Tetrachlorodibenzodioxin results in increased expression of PTGS2 mRNA] (PMID 19063610)
- Genistein inhibits the reaction [Tetrachlorodibenzodioxin results in increased expression of PTGS2 mRNA] (PMID 19063610)
- Indomethacin inhibits the reaction [Tetrachlorodibenzodioxin results in increased activity of PTGS2 protein] (PMID 18617548)
- methyl arachidonylfluorophosphonate inhibits the reaction [Tetrachlorodibenzodioxin results in increased expression of PTGS2 mRNA] (PMID 19782052)
- N-(2-(4-bromocinnamylamino)ethyl)-5-isoquinolinesulfonamide inhibits the reaction [Tetrachlorodibenzodioxin results in increased expression of PTGS2 mRNA] (PMID 17407152, 19063610)
- Nifedipine inhibits the reaction [Tetrachlorodibenzodioxin results in increased expression of PTGS2 mRNA] (PMID 19063610)
- [Tetrachlorodibenzodioxin co-treated with Lipopolysaccharides] results in increased expression of PTGS2 mRNA (PMID 29689377)
- Tetradecanoylphorbol Acetate promotes the reaction [Tetrachlorodibenzodioxin results in increased expression of PTGS2 mRNA] (PMID 19063610)
- Vanadates promotes the reaction [Tetrachlorodibenzodioxin results in increased expression of PTGS2 mRNA] (PMID 19063610)
- zerumbone inhibits the reaction [Tetrachlorodibenzodioxin results in increased expression of PTGS2 mRNA] (PMID 20865247)
- zileuton inhibits the reaction [Tetrachlorodibenzodioxin results in increased expression of PTGS2 mRNA] (PMID 28487374)
- [Tetrachlorodibenzodioxin co-treated with Ethinyl Estradiol] results in increased expression of PTK2 mRNA (PMID 17942748)
- [Tetrachlorodibenzodioxin co-treated with Ethinyl Estradiol] results in decreased expression of PTN mRNA (PMID 17942748)
- [Tetrachlorodibenzodioxin co-treated with Ethinyl Estradiol] results in increased expression of PTOV1 mRNA (PMID 17942748)
- [TIPARP gene mutant form results in increased susceptibility to Tetrachlorodibenzodioxin] which results in increased expression of PTP4A2 mRNA (PMID 25975270)
- [Tetrachlorodibenzodioxin co-treated with Ethinyl Estradiol] results in increased expression of PTPN1 mRNA (PMID 17942748)
- [TIPARP gene mutant form results in increased susceptibility to Tetrachlorodibenzodioxin] which results in decreased expression of PTPN12 mRNA (PMID 25975270)
- [Tetrachlorodibenzodioxin affects the methylation of PTPN14 intron] which results in increased expression of PTPN14 mRNA (PMID 33017471, 33017471)
- [Tetrachlorodibenzodioxin co-treated with Ethinyl Estradiol] results in increased expression of PTPN2 mRNA (PMID 17942748)
- [TIPARP gene mutant form results in increased susceptibility to Tetrachlorodibenzodioxin] which results in decreased expression of PTPN2 mRNA (PMID 25975270)
- [Tetrachlorodibenzodioxin co-treated with Ethinyl Estradiol] results in increased expression of PTPN23 mRNA (PMID 17942748)
- [Tetrachlorodibenzodioxin co-treated with Lipopolysaccharides] results in decreased expression of PTPN3 mRNA (PMID 21212295)
- [Tetrachlorodibenzodioxin co-treated with Ethinyl Estradiol] results in increased expression of PTPN9 mRNA (PMID 17942748)
- [Tetrachlorodibenzodioxin co-treated with Ethinyl Estradiol] results in increased expression of PTPRA mRNA (PMID 17942748)
- [Tetrachlorodibenzodioxin co-treated with Ethinyl Estradiol] results in increased expression of PTPRJ mRNA (PMID 17942748)
- [TIPARP gene mutant form results in increased susceptibility to Tetrachlorodibenzodioxin] which results in decreased expression of PTPRJ mRNA (PMID 25975270)
- [Tetrachlorodibenzodioxin co-treated with Ethinyl Estradiol] results in increased expression of PTPRN mRNA (PMID 17942748)
